Organism: Homo sapiens

Causal relations, from stimulus to outcome:
- TNFRSF1B (Tumor necrosis factor receptor superfamily member 1B) [receptor] up-regulates TRAF1 [receptor] (indirect).
  Evidence (PMID 8069916; Homo sapiens): Traf1 interacts with tnf-r2 indirectly through heterodimer formation with traf2.
- TNFRSF1B [receptor] up-regulates the activity of TRAF2 by binding.
  Evidence (PMID 8069916; Homo sapiens): Our analysis indicates that traf1 and traf2 are associated with the cytoplasmic domain of tnf-r2 in a heterodimeric complex in which traf2 contacts the receptor directly.
- TNFRSF1B [receptor] up-regulates TRAF1 [receptor] by binding.
  Evidence (PMID 8069916; Homo sapiens): Traf1 interacts with tnf-r2 indirectly through heterodimer formation with traf2.
- GRB2 (Growth factor receptor-bound protein 2) up-regulates MAP4K1 by binding.
  Evidence (PMID 9891069; Homo sapiens, T-lymphocyte): The first and second proline-rich motifs containing the grb2 n-sh3-binding consensus sequence (-p-x-x-p-x-r/k-) were implicated in the binding of hpk1 to grb2.
- SH3RF1 (E3 ubiquitin-protein ligase SH3RF1) up-regulates MAPK8IP1 by binding.
  Evidence (PMID 16571722; Homo sapiens): We find that posh and jips directly associate with one another to form a multiprotein complex, pjac (posh-jip apoptotic complex), that includes all of the known kinase components of the pathway. Our observations indicate that this complex is required for jnk activation and cell death in response to apoptotic stimuli.
- SH3RF1 up-regulates MAPK8 by binding.
  Evidence (PMID 9482736; Homo sapiens): Posh activates jnk1 in cos-1 cells.
- SH3RF1 up-regulates MAP2K4 by binding.
  Evidence (PMID 12514131; Homo sapiens, neuron): We confirmed that posh binds activated rac1 and find that it also binds all mlk family members tested and interacts with mkk4/7 as well as jnk1 and jnk2.
- TRAF1 (TNF receptor-associated factor 1) [receptor] up-regulates TRAF2 by binding.
  Evidence (PMID 8069916; Homo sapiens): Traf1 and traf2 can form homo- and heterotypic dimers.
- MAPK8 (Mitogen-activated protein kinase 8) acts, with unknown effect, on MAPK8IP1 by phosphorylation at Ser15 (GLGGGAAsPPAASPF), Ser421 (DNCASVSsPYESAIG), Ser197 (DRVSRSSsPLKTGEQ), Ser29 (FLGLHIAsPPNFRLT), Thr205 (PLKTGEQtPPHEHIC).
  Evidence (PMID 12756254; Chlorocebus aethiops, COS-7 cell): After mapping JNK-dependent JIP1 phosphorylation sites and testing their functional significance, it was observed that phosphorylation by JNK of JIP1 on Thr-103 and not other phosphorylated JIP1 residues is necessary for the regulation of DLK association with JIP1, DLK activation, and subsequent module activation. The data presented corroborates our previous observations using endogenous proteins, demonstrates that JNK binding to JIP1 is necessary for module activation, and shows that activation of JIP1-JNK module dynamics requires phosphorylation of JIP1 on Thr-103 by JNK. and Thr-205 are phosphorylated directly by JNK after JNK binds to JIP1.
- MAPK8 up-regulates the activity of MAPK8IP1 by phosphorylation at Thr103 (LIDATGDtPGAEDDE).
  Evidence (PMID 12756254; Chlorocebus aethiops, COS-7 cell): After mapping JNK-dependent JIP1 phosphorylation sites and testing their functional significance, it was observed that phosphorylation by JNK of JIP1 on Thr-103 and not other phosphorylated JIP1 residues is necessary for the regulation of DLK association with JIP1, DLK activation, and subsequent module activation. The data presented corroborates our previous observations using endogenous proteins, demonstrates that JNK binding to JIP1 is necessary for module activation, and shows that activation of JIP1-JNK module dynamics requires phosphorylation of JIP1 on Thr-103 by JNK. and Thr-205 are phosphorylated directly by JNK after JNK binds to JIP1.
- MAPK8 up-regulates BCL2L11 by phosphorylation at Thr116 (SCDKSTQtPSPPCQA).
  Evidence (PMID 18498746; Homo sapiens): Jnk phosphorylates two members of the bh3-only sub of bcl2-related proteins (bim and bmf).
  Evidence (PMID 12591950; Homo sapiens): Jnk phosphorylates two members of the bh3-only sub of bcl2-related proteins (bim and bmf).
  Evidence (PMID 12591950; Homo sapiens; The effect has been demonstrated using O43521-2): Here, we demonstrate that jnk phosphorylates two members of the bh3-only subgroup of bcl2-related proteins (bim and bmf) that are normally sequestered by binding to dynein and myosin v motor complexes. Phosphorylation by jnk causes release from the motor complexes
- MAPK8 up-regulates ATF2 [nuclear factor] by phosphorylation at Thr71 (IVADQTPtPTRFLKN), Thr69 (SVIVADQtPTPTRFL).
  Evidence (PMID 7737130; Homo sapiens): Stimulation of atf-2-dependent transactivation by genotoxic agents requires the presence of threonines 69 and 71 located in the n-terminal transactivation domain. These sites are the target of p54 and p46 stress-activated protein kinases (sapks) which bind to, and phosphorylate atf-2 in vitro.
  Evidence (PMID 7824938; Homo sapiens): Activating transcription factor-2 (atf2) was found to be a target of the jnk signal transduction pathway. Atf2 was phosphorylated by jnk on two closely spaced threonine residues within the nh2-terminal activation domain.
- MAPK8 down-regulates NFATC2 [nuclear factor] by phosphorylation.
  Evidence (PMID 14517246; Homo sapiens, T-lymphocyte): Jnks directly phosphorylate nuclear factor of activated t-cell (nfat) transcription factors, thus antagonizing the effects of calcium-regulated signaling through the protein phosphatase calcineurin jnk directly regulated nuclear factor of activated t-cell (nfat) activation in culture and in transgenic mice containing an nfat-dependent luciferase reporter.
- MAPK8 destabilizes BCL2L11 by phosphorylation at Ser69 (GPLAPPAsPGPFATR).
  Evidence (PMID 18174237; Homo sapiens): Constitutive activation of the c-jun n-terminal kinase (jnk) pathway in sup-t1 cells promoted phosphorylation and degradation of bimel via the proteosome.
  Evidence (PMID 15486195; Mus musculus): Ser69 can also be phosphorylated by JNK and p38MAPK at least in vitro. Phosphorylation of BimEL on Ser69 promotes its ubiquitination.
- MAPK8 up-regulates the activity of JUN [nuclear factor] by phosphorylation at Ser73 (VGLLKLAsPELERLI), Ser63 (KNSDLLTsPDVGLLK).
  Evidence (PMID 8137421; Chlorocebus aethiops, COS-7 cell): JNK1 binds to the c-Jun transactivation domain and phosphorylates it on Ser-63 and Ser-73. The effect on AP-1 transcriptional activity results, in part, from enhanced phosphorylation of the c-Jun NH2-terminal activation domain.
  Evidence (PMID 8137421; Chlorocebus aethiops, COS cell): The jnk-mediated phosphorylation of both ser63 and ser73 within the transactivation domain of c-jun potentiates its transcriptional activity.
- MAPK8 down-regulates YWHAZ by phosphorylation at Ser184 (FYYEILNsPEKACSL).
  Evidence (PMID 15071501; Homo sapiens; JNK1 and JNK2 are required for apoptosis of thymocites,Ser residues in the reagion between alpha-helices 7 and 8.): Jnk phosphorylated 14-3-3 at ser-184 and 14-3-3 at ser-186 both in vitro and in vivo, and such phosphorylation reduced the affinity of 14-3-3 proteins for bax
- MAPK8 down-regulates BCL2L11 by phosphorylation.
  Evidence (PMID 18174237; Homo sapiens, T-lymphocyte, leukemia cell): Constitutive activation of the c-jun n-terminal kinase (jnk) pathway in sup-t1 cells promoted phosphorylation and degradation of bimel via the proteosome.
- MAPK8 up-regulates the activity of ELK1 [nuclear factor] by phosphorylation at Ser389 (LSPIAPRsPAKLSFQ).
  Evidence (PMID 8846788; Homo sapiens, HeLa cell): We find that the JNKs are the predominant Elk-1 activation domain kinases in extracts of UV-irradiated cells and that immunopurified JNK1/2 phosphorylate Elk-1 on the same major sites recognized by ERK1/2, that potentiate its transcriptional activity.
  Evidence (PMID 7651411; Homo sapiens, HeLa cell): However, both of these stimuli strongly activate two other mapks, jnk1 and jnk2, and stimulate elk-1 transcriptional activity and phosphorylation jnk phosphorylation sites include ser383 and ser389, the major residues whose phosphorylation is responsible for enhancement of elk-1 trascriptional activity.
- MAPK8 up-regulates the activity of BCL2L11 by phosphorylation at Ser77 (PGPFATRsPLFIFMR).
  Evidence (PMID 12818176; Mus musculus): Mitochondrially localized JNKs but not their upstream activators MLKs or MKKs phosphorylated BIMEL at Ser65, potentiating its cytotoxicity without altering its subcellular distribution or integration into mitochondrial membranes. JNKs specifically phosphorylate BIMEL at Ser55, 65, and/or 73
- MAPK8 up-regulates BAX (indirect).
  Evidence (PMID 15071501; Homo sapiens; JNK-mediated phosphorylation of 14-3-3 at Ser184 reduces its affinity for Bax.): We demonstrate that jnk-mediated phosphorylation of 14-3-3 induces the release of bax from 14-3-3 and triggers its translocation to the mitochondria here we demonstrate that activated jnk promotes bax translocation to mitochondria through phosphorylation of 14-3-3, a cytoplasmic anchor of bax. Phosphorylation of 14-3-3 led to dissociation of bax from this protein.
- MAPK8 up-regulates ELK1 [nuclear factor] by phosphorylation at Ser383 (IHFWSTLsPIAPRSP).
  Evidence (PMID 8846788; Homo sapiens): However, both of these stimuli strongly activate two other mapks, jnk1 and jnk2, and stimulate elk-1 transcriptional activity and phosphorylation jnk phosphorylation sites include ser383 and ser389, the major residues whose phosphorylation is responsible for enhancement of elk-1 trascriptional activity.
- MAP2K4 (Dual specificity mitogen-activated protein kinase kinase 4) up-regulates the activity of MAPK8 by phosphorylation at Tyr185 (TSFMMTPyVVTRYYR), Thr183 (AGTSFMMtPYVVTRY).
  Evidence (PMID 9724739; Homo sapiens, HEK-293 cell): MKK4/7, in turn, phosphorylates JNK on residues 183 and 185 (17 –20). Activated JNK phosphorylates its substrates, c-Jun, ATF2, ELK1, and p53
  Evidence (PMID 11062067; in vitro): Stress-activated protein kinase 1 (SAPK1), also called c-Jun N-terminal kinase (JNK), becomes activated in vivo in response to pro-inflammatory cytokines or cellular stresses. Its full activation requires the phosphorylation of a threonine and a tyrosine residue in a Thr-Pro-Tyr motif, which can be catalysed by the protein kinases mitogen-activated protein kinase kinase (MKK)4 and MKK7. Here we report that MKK4 shows a striking preference for the tyrosine residue (Tyr-185), and MKK7 a striking preference for the threonine residue (Thr-183) in three SAPK1/JNK1 isoforms tested (JNK1 alpha 1, JNK2 alpha 2 and JNK3 alpha 1).
- TRAF2 (TNF receptor-associated factor 2) up-regulates TRAF1 [receptor] by binding.
  Evidence (PMID 8069916; Homo sapiens): Our analysis indicates that traf1 and traf2 are associated with the cytoplasmic domain of tnf-r2 in a heterodimeric complex in which traf2 contacts the receptor directly. Traf1 interacts with tnf-r2 indirectly through heterodimer formation with traf2.
- TRAF2 up-regulates MAP3K1 by binding.
  Evidence (PMID 10346818; Homo sapiens): Oligomerization of the traf2 effector domain results in specific binding to mekk1, a protein kinase capable of jnk, p38, and ikk activation
  Evidence (PMID 18635759; Homo sapiens): Traf2, ubc13, and ikkgamma were required for complex assembly and activation of mekk1 and mapk cascades.
- TRAF2 up-regulates the activity of RIPK1 by ubiquitination at Lys377 (NEPSLQSkLQDEANY).
  Evidence (PMID 9712898; Homo sapiens): Following binding to tradd, traf2 was thought to mediate non-degradative lys-63-linked polyubiquitination of rip1 via its ring e3 ligase domain. Rip1 is known to directly interact with traf2.
  Evidence (PMID 8702708; Homo sapiens, HEK-293 cell): Following binding to tradd, traf2 was thought to mediate non-degradative lys-63-linked polyubiquitination of rip1 via its ring e3 ligase domain. Rip1 is known to directly interact with traf2.
  Evidence (PMID 18621737; Homo sapiens): Following binding to tradd, traf2 was thought to mediate non-degradative lys-63-linked polyubiquitination of rip1 via its ring e3 ligase domain. Rip1 is known to directly interact with traf2.
  Evidence (PMID 21232017; Mus musculus, MEF cell, macrophage): Following binding to tradd, traf2 was thought to mediate non-degradative lys-63-linked polyubiquitination of rip1 via its ring e3 ligase domain. Rip1 is known to directly interact with traf2.
- TRAF2 up-regulates the activity of MAP3K7 by ubiquitination at Lys158 (ALIHRDLkPPNLLLV).
  Evidence (PMID 20038579; Homo sapiens, HEK-293 cell): Tumor necrosis factor receptor-associated factors 2 and 6 (traf2 and -6) act as the ubiquitin e3 ligases to mediate lys63-linked tak1 polyubiquitination at the lys158 residue in vivo and in vitro. Lys(63)-linked TAK1 polyubiquitination at the Lys(158) residue is required for TAK1-mediated IKK complex recruitment.
- TRAF2 up-regulates the activity of RIPK1 by binding.
  Evidence (PMID 21232017; Mus musculus, MEF cell, macrophage): Rip1 is known to directly interact with traf2
- TRAF2 up-regulates MAP4K2 by binding.
  Evidence (PMID 9712898; Homo sapiens): Both full-lenght gck and the gck-ctd can form complexes in vivo with traf2.
- TRAF2 up-regulates RIPK1.
  Evidence (PMID 10795740; Homo sapiens): We found that TNF-R1-mediated IKK activation requires both RIP and TRAF2 proteins. Although TRAF2 or RIP can be independently recruited to the TNF-R1 complex, neither one of them alone is capable of transducing the TNF signal that leads to IKK activation
- MAP4K1 (Mitogen-activated protein kinase kinase kinase kinase 1) up-regulates MAPK8 (indirect).
  Evidence (PMID 8824585; Homo sapiens): These results demonstrated that the observed jnk1 activation was from hpk1 and not from other hpkl-associated kinases or from cross-reactive kinases precipitated by anti-hpk1 antibody.
- MAP4K1 up-regulates MAP3K7 (indirect).
  Evidence (PMID 10224067; Homo sapiens): These studies establish that hpk1 acts as an upstream activator for the tak1-sek-jnk1 module in relaying the tgf-_ signal into the nuclei in 293t cells.
- MAP4K1 up-regulates MAP3K1 by phosphorylation.
  Evidence (PMID 8824585; Homo sapiens): Hpk1 binds and phosphorylates mekk1 directly,
- MAPK8IP1 (C-Jun-amino-terminal kinase-interacting protein 1) down-regulates MAPK8 by binding.
  Evidence (PMID 15141161; Homo sapiens): The jip proteins function by aggregating components of a map kinase module (including mlk, mkk7, and jnk) and facilitate signal transmission by the protein kinase cascade. Overexpression of jip1 deactivates the jnk pathway selectively by cytoplasmic retention of jnk and thereby inhibits gene expression mediated by jnk, which occurs in the nucleus
  Evidence (PMID 10490659; Homo sapiens; JNK bound to an NH2-terminal reagion of JIP1 (residues 283 to 660).): These experiments demonstrated that 10 different jnk isoforms bound to both jip proteins.
  Evidence (PMID 18486448; Homo sapiens): The jip proteins function by aggregating components of a map kinase module (including mlk, mkk7, and jnk) and facilitate signal transmission by the protein kinase cascade. Overexpression of jip1 deactivates the jnk pathway selectively by cytoplasmic retention of jnk and thereby inhibits gene expression mediated by jnk, which occurs in the nucleus
  Evidence (PMID 9922370; Homo sapiens): The jip proteins function by aggregating components of a map kinase module (including mlk, mkk7, and jnk) and facilitate signal transmission by the protein kinase cascade. Overexpression of jip1 deactivates the jnk pathway selectively by cytoplasmic retention of jnk and thereby inhibits gene expression mediated by jnk, which occurs in the nucleus
- MAPK8IP1 down-regulates MAP4K2 by binding.
  Evidence (PMID 10702297; Homo sapiens, HEK-293 cell): DLK mutants were used to demonstrate that a DLK leucine zipper-leucine zipper interaction is necessary for DLK dimerization and to show that DLK dimerization mediated by the leucine zipper domain is prerequisite for DLK activity and subsequent activation of stress-activated protein kinase (SAPK).
- MAP3K7 (Mitogen-activated protein kinase kinase kinase 7) up-regulates the activity of MAP2K4 by phosphorylation.
  Evidence (PMID 9278437; Homo sapiens): Mitogen-activated protein kinase kinase 4 (mkk4)/stress-activated protein kinase/extracellular signal-regulated kinase (sek1), a dual-specificity kinase that phosphorylates and activates jnk, synergized with tak1 in activating jnk.Taken together, these results identify TAK1 as a regulator in the HPK1 --> TAK1 --> MKK4/SEK1 --> JNK kinase cascade and indicate the involvement of JNK in the TGF-beta signaling pathway.
- MAP3K7 up-regulates the activity of MAP2K6 by phosphorylation.
  Evidence (PMID 21902831; Homo sapiens): Tak1 can phosphorylate and activate map kinase kinase 3/6 (mkk3/6), and numerous studies have demonstrated a requirement for mkk3/6 activity in the initiation of myoblast differentiation, again in a p38-dependent manner.
  Evidence (PMID 11460167; Homo sapiens): The activity of tak1 to phosphorylate mkk6, which activates the jnk-p38 kinase pathway, is directly regulated by k63-linked polyubiquitination
- BCL2L11 (Bcl-2-like protein 11) up-regulates the activity of BAX by binding.
  Evidence (PMID 12242151; Mus musculus): We find short peptides representing the alpha-helical BH3 domains of BID or BIM are capable of inducing oligomerization of BAK and BAX to release cytochrome c.
  Evidence (PMID 11997495; Homo sapiens, HEK-293 cell): We have shown that the interaction of the bims and bimad isoforms with bax leads to a conformational change in this protein analogous to that triggered by the bh3-only protein bid.We find short peptides representing the alpha-helical bh3 domains of bid or bim are capable of inducing oligomerization of bak and bax to release cytochrome.
  Evidence (PMID 22492984; Homo sapiens): Bim, and puma bind with high affinity to all pro-survival proteins
  Evidence (PMID 17289999; Homo sapiens): Contrary to the direct-activation model, we show that Bax and Bak can mediate apoptosis without discernable association with the putative BH3-only activators (Bim, Bid, and Puma), even in cells with no Bim or Bid and reduced Puma. Our results indicate that BH3-only proteins induce apoptosis at least primarily by engaging the multiple pro-survival relatives guarding Bax and Bak
- MAP4K2 (Mitogen-activated protein kinase kinase kinase kinase 2) up-regulates MAP3K1 by binding.
  Evidence (PMID 9712898; Homo sapiens): The mekk1 associated with the gck carboxyl terminus is catalytically active.
- MAP3K1 (Mitogen-activated protein kinase kinase kinase 1) up-regulates the activity of MAP2K4 by phosphorylation at Thr261 (LVDSIAKtRDAGCRP).
  Evidence (PMID 9712898; Homo sapiens): The gck-ctd-mekk1 interaction is sufficiently stable to support mekk1 s phosphorylation of its substrate, sek1
  Evidence (PMID 9712898; Homo sapiens): The gck-ctd-mekk1 interaction is sufficiently stable to support mekk1 s phosphorylation of its substrate, SEK1
- MAP3K1 up-regulates MAP2K6 by phosphorylation at Thr211 (LVDSVAKtIDAGCKP).
  Evidence (PMID 9712898; Homo sapiens): Both wild type and kinase-inactive mutant rip immunoprecipitates can active mkk6 in vitrohe sapks are activated by at least two meks, sapk/erk kinase-1 (sek1, also called mapk-kinase (mkk)) and mkk7
- RIPK1 (Receptor-interacting serine/threonine-protein kinase 1) up-regulates the activity of MAP3K7 by binding.
  Evidence (PMID 21133840; Homo sapiens): RIP-1 recruitment of MEKK-3 and transforming growth factor-beta (TGFbeta)-activated kinase (TAK1) subsequently activates the IKK (inhibitor of κB kinase) complex
- RIPK1 up-regulates the activity of MAP3K1 by phosphorylation at Ser970 (HSQCLNSsPLSHHSQ).
  Evidence (PMID 11369754; Homo sapiens): These findings strongly suggest that rip phosphorylates mekk1 at ser-957 and ser-994.
- RIPK1 up-regulates MAP3K1 by phosphorylation.
  Evidence (PMID 11369754; Homo sapiens): These findings strongly suggest that rip phosphorylates mekk1 at ser-957 and ser-994.
- JUN (Transcription factor Jun) [nuclear factor] down-regulates the activity of SMAD3 by binding.
  Evidence (PMID 10871633; Homo sapiens): These results indicate that interaction between Smad3 and c-Jun may repress Smad3 transcriptional activity.
- MAP2K6 (Dual specificity mitogen-activated protein kinase kinase 6) up-regulates CRK by phosphorylation.
  Evidence (PMID 8663074; Homo sapiens): Mapkk6 was shown to phosphorylate and specifically activate the p38/mpk2 sub-family of the mitogen-activated protein kinase superfamily.
- CRK (Adapter molecule crk) up-regulates MAP4K1 by binding.
  Evidence (PMID 9891069; Homo sapiens, T-lymphocyte; HPK1 phosphorylated Crk mainly on threonine and weakly on serine): We found that hpk1 interacted with crk and crkl adaptor proteins in vitro and in vivo and that the proline-rich motifs within hpk1 were involved in the differential interaction of hpk1 with the crk proteins and grb2. Crk and crkl not only activated hpk1 but also synergized with hpk1 in the activation of jnk.

Genes: ATF2, BAX, BCL2L11, CRK, ELK1, GRB2, JUN, MAP2K4, MAP2K6, MAP3K1, MAP3K7, MAP4K1, MAP4K2, MAPK8, MAPK8IP1, NFATC2, RIPK1, SH3RF1, SMAD3, TNFRSF1B, TRAF1, TRAF2, YWHAZ

Pathway: SAPK/JNK Signaling
SIGNOR pathway: SIGNOR-SAPK-JNK

Stress-activated protein kinases/c-Jun NH(2)-terminal kinases (SAPK/JNK) proteins are MAPK family members that are activated by several extracellular signals (i.e. inflammatory cytokines and growth factors) and cellular stress. When activated by cellular stress the SAPK/JNK pathway induces cell death by apoptosis. The SAPK/JNK pathway also plays a physiological role in embryonic development by regulating cell survival, apoptosis, and proliferation.